asiatic acid
Mus musculus, Comparative Toxicogenomics Database, MeSH C017032

Interactions in context:
- asiatic acid inhibits the reaction [Streptozocin results in increased expression of IL1B protein] (PMID 30802477)
- asiatic acid promotes the reaction [Carnosine inhibits the reaction [Streptozocin results in increased expression of IL1B protein]] (PMID 30802477)
- asiatic acid inhibits the reaction [Streptozocin results in increased expression of IL6 protein] (PMID 30802477)
- asiatic acid promotes the reaction [Carnosine inhibits the reaction [Streptozocin results in increased expression of IL6 protein]] (PMID 30802477)
- Carnosine promotes the reaction [asiatic acid inhibits the reaction [Streptozocin results in increased expression of IL6 protein]] (PMID 30802477)
- asiatic acid inhibits the reaction [Streptozocin results in decreased expression of INS1 protein] (PMID 30802477)
- [Carnosine co-treated with asiatic acid] inhibits the reaction [Streptozocin results in decreased expression of INS1 protein] (PMID 30802477)
- asiatic acid inhibits the reaction [Streptozocin results in increased phosphorylation of MAPK8 protein] (PMID 30802477)
- [Carnosine co-treated with asiatic acid] inhibits the reaction [Streptozocin results in increased phosphorylation of MAPK8 protein] (PMID 30802477)
- asiatic acid inhibits the reaction [Streptozocin results in increased activity of PTGS2 protein] (PMID 30802477)
- asiatic acid promotes the reaction [Carnosine inhibits the reaction [Streptozocin results in increased activity of PTGS2 protein]] (PMID 30802477)
- Carnosine promotes the reaction [asiatic acid inhibits the reaction [Streptozocin results in increased activity of PTGS2 protein]] (PMID 30802477)
- asiatic acid inhibits the reaction [Streptozocin results in increased expression of RELA protein] (PMID 30802477)
- Carnosine promotes the reaction [asiatic acid inhibits the reaction [Streptozocin results in increased expression of RELA protein]] (PMID 30802477)
- asiatic acid inhibits the reaction [Streptozocin results in increased expression of TNF protein] (PMID 30802477)
- asiatic acid promotes the reaction [Carnosine inhibits the reaction [Streptozocin results in increased expression of TNF protein]] (PMID 30802477)
- Carnosine promotes the reaction [asiatic acid inhibits the reaction [Streptozocin results in increased expression of TNF protein]] (PMID 30802477)

Effects on cell and tissue processes:
- asiatic acid inhibits the reaction [Streptozocin results in increased cholesterol biosynthetic process], in Plasma (PMID 30802477)
- [Carnosine co-treated with asiatic acid] inhibits the reaction [Streptozocin results in increased cholesterol biosynthetic process], in Plasma (PMID 30802477)
- asiatic acid inhibits the reaction [Streptozocin results in increased drinking behavior] (PMID 30802477)
- [Carnosine co-treated with asiatic acid] inhibits the reaction [Streptozocin results in increased drinking behavior] (PMID 30802477)
- asiatic acid inhibits the reaction [Streptozocin results in increased feeding behavior] (PMID 30802477)
- [Carnosine co-treated with asiatic acid] inhibits the reaction [Streptozocin results in increased feeding behavior] (PMID 30802477)
- [asiatic acid co-treated with Sodium Glutamate] affects glutathione biosynthetic process, in Brain (PMID 22447225)
- [[asiatic acid co-treated with Sodium Glutamate] affects glutathione biosynthetic process] which affects the abundance of Glutathione, in Brain (PMID 22447225)
- asiatic acid inhibits the reaction [[Sodium Glutamate results in increased lipid catabolic process] which results in increased abundance of Malondialdehyde], in Brain (PMID 22447225)
- asiatic acid inhibits the reaction [Streptozocin results in increased prostaglandin biosynthetic process], in Kidney (PMID 30802477)
- asiatic acid inhibits the reaction [[Streptozocin results in increased prostaglandin biosynthetic process] which results in increased abundance of Dinoprostone], in Kidney (PMID 30802477)
- asiatic acid promotes the reaction [Carnosine inhibits the reaction [Streptozocin results in increased prostaglandin biosynthetic process]], in Kidney (PMID 30802477)
- asiatic acid promotes the reaction [Carnosine inhibits the reaction [[Streptozocin results in increased prostaglandin biosynthetic process] which results in increased abundance of Dinoprostone]], in Kidney (PMID 30802477)
- asiatic acid inhibits the reaction [Streptozocin results in increased reactive oxygen species biosynthetic process], in Kidney (PMID 30802477)
- asiatic acid promotes the reaction [Carnosine inhibits the reaction [Streptozocin results in increased reactive oxygen species biosynthetic process]], in Kidney (PMID 30802477)
- Carnosine promotes the reaction [asiatic acid inhibits the reaction [Streptozocin results in increased reactive oxygen species biosynthetic process]], in Kidney (PMID 30802477)
- asiatic acid inhibits the reaction [Streptozocin results in increased triglyceride biosynthetic process], in Plasma (PMID 30802477)
- asiatic acid promotes the reaction [Carnosine inhibits the reaction [Streptozocin results in increased triglyceride biosynthetic process]], in Plasma (PMID 30802477)
- Carnosine promotes the reaction [asiatic acid inhibits the reaction [Streptozocin results in increased triglyceride biosynthetic process]], in Plasma (PMID 30802477)
